# N4-Acetylaminobutanal
KEGG compound C05936
Also called: 4-Acetamidobutanal

Properties:
  Formula: C6H11NO2
  Exact mass: 129.0790
  Mol weight: 129.16

Reactions:
  N-Acetylputrescine + H2O + Oxygen <=> N4-Acetylaminobutanal + Ammonia + Hydrogen peroxide (R04025, EC 1.4.3.4)
  N4-Acetylaminobutanal + NAD+ + H2O <=> 4-Acetamidobutanoate + NADH + H+ (R05050, EC 1.2.1.3)
  N8-Acetylspermidine + Oxygen + H2O <=> 1,3-Diaminopropane + N4-Acetylaminobutanal + Hydrogen peroxide (R09075, EC 1.5.3.15)

Pathways:
  Arginine and proline metabolism (map00330)
  Metabolic pathways (map01100)

Modules:
  GABA biosynthesis, eukaryotes, putrescine => GABA (M00135)

Cross-references:
  PubChem: 8223
  ChEBI: 7386
  J-GLOBAL: J763.548F
